Caption: Schematic representation of secondary metabolic pathway in roots of P. pinnata. Relative expression of protein species related to the phenylpropanoid pathway. Color key represents fold expression, and number indicates identified peptides: red color: high abundant protein species; green color: low abundant protein species, blue color: unchanged protein species; yellow color: control specific protein species; violet color: treated specific protein species. CHS, chalcone synthase; PAL, phenylalanine ammonia lyase. For protein abbreviations, see .
Paper: Physiological, Biochemical, and Root Proteome Networks Revealed New Insights Into Salt Tolerance Mechanisms in Pongamia pinnata (L.) Pierre. Sureshbabu Marriboina, et al. Front Plant Sci. 2021;12:771992. PMC8818674, F6
Pathway figure: Physiological, Biochemical, and Root Proteome Networks Revealed New Insights Into Salt Tolerance Mechanisms in Pongamia pinnata (L.) Pierre
